pathway: Nucleosides and Nucleotides

ModelSEED model template for fungi. Each reaction is followed by the functional roles that bring it into a model.

ATP + Formate + GAR => ADP + Phosphate + H+ + N-Formyl-GAR (rxn04783; conditional)
  requires: Phosphoribosylglycinamide formyltransferase 2 (EC 2.1.2.-)
ATP + H2CO3 + AIR => ADP + Phosphate + H+ + 5'-Phosphoribosyl-4-carboxy-5-aminoimidazole (rxn05229; conditional)
  requires: Phosphoribosylaminoimidazole carboxylase ATPase subunit (EC 4.1.1.21) AND Phosphoribosylaminoimidazole carboxylase catalytic subunit (EC 4.1.1.21)
S-Dihydroorotate + Ubiquinone-8 => Orotate + Ubiquinol-8 (rxn08335; conditional)
  requires: (Dihydroorotate dehydrogenase electron transfer subunit (EC 1.3.3.1) AND Dihydroorotate dehydrogenase, catalytic subunit (EC 1.3.3.1)) OR Dihydroorotate dehydrogenase (EC 1.3.3.1)
S-Dihydroorotate + Menaquinone 8 => Orotate + Menaquinol 8 (rxn08336; conditional)
  requires: (Dihydroorotate dehydrogenase electron transfer subunit (EC 1.3.3.1) AND Dihydroorotate dehydrogenase, catalytic subunit (EC 1.3.3.1)) OR Dihydroorotate dehydrogenase (EC 1.3.3.1)
H+ [outside] + Uracil [outside] <=> H+ [inside] + Uracil [inside] (rxn05197; conditional)
  requires: Cytosine/purine/uracil/thiamine/allantoin permease family protein OR Uracil permease
H+ [outside] + XAN [outside] <=> H+ [inside] + XAN [inside] (rxn05202; conditional)
  requires: Xanthine permease
H+ [outside] + Cytosine [outside] <=> H+ [inside] + Cytosine [inside] (rxn05527; conditional)
  requires: (Cytosine permease AND Purine-cytosine permease) OR Cytosine/purine/uracil/thiamine/allantoin permease family protein
H+ [outside] + Xanthosine [outside] <=> H+ [inside] + Xanthosine [inside] (rxn05680; conditional)
  requires: Xanthosine permease
H+ [outside] + Thiamin [outside] <=> H+ [inside] + Thiamin [inside] (rxn09657; conditional)
  requires: Cytosine/purine/uracil/thiamine/allantoin permease family protein